OR2M2: pathway-derived functional interactions
Reactome functional interaction network. Organism: Homo sapiens.

OR2M2 is functionally linked, without direction, to [same complex, shared input] GNAL, GNB1, GNG13.